4-acetylaminofluorene
Drosophila melanogaster, Comparative Toxicogenomics Database, MeSH C028676

Interactions in context:
- [MEI-9 co-treated with MEI-41] affects the susceptibility to 4-acetylaminofluorene (PMID 7694108)
